# GTPase-activating protein SAC7 (SAC7, UniProt P17121)

Organism: Saccharomyces cerevisiae S288C

## Function
GTPase activating protein (GAP) for Rho1p; regulator of a Tor2p-mediated, Rho1p GTPase switch that controls organization of the actin cytoskeleton; negative regulator of the RHO1-PKC1-MAPK cell integrity (CWI) and membrane fluidity homeostasis signaling pathways; potential Cdc28p substrate; SAC7 has a paralog, BAG7, that arose from the whole genome duplication. - Yeast Genome

## Regulation
GTPase-activating protein SAC7 inhibits (-) GTP-binding protein RHO1